A biochemical reaction

Equation
2,3-Dehydroacyl-CoA + 1-Acyl-sn-glycerol 3-phosphate <=> CoA + Phosphatidate

Compounds
CoA (C00010, C21H36N7O16P3S)
Phosphatidate (C00416, C5H7O8PR2)
2,3-Dehydroacyl-CoA (C00605, C24H37N7O17P3SR)
1-Acyl-sn-glycerol 3-phosphate (C00681, C4H8O7PR)

Substrate-product pairs
CoA / 2,3-Dehydroacyl-CoA (RC00004)
Phosphatidate / 1-Acyl-sn-glycerol 3-phosphate (RC00037)

This reaction is 2,3-dehydroacyl-CoA:1-acyl-sn-glycerol-3-phosphate 2-O-acyltransferase.
KEGG reaction R02760

Enzymes
1-acylglycerol-3-phosphate O-acyltransferase (EC 2.3.1.51)
